Biosynthesis of ralsolamycin in Ralstonia solanacearum GMI1000

Organism: Ralstonia solanacearum GMI1000 (NCBI taxon 267608)
Biosynthetic class: NRPS, Type I; PKS
Locus: AL646053.1, positions 777576-820777
Annotation: completeness unknown, quality questionable, entry retired (Duplicate of BGC0001363).

Compounds
ralsolamycin

Genes, in cluster order
RSp0638 (CAD17789.1; 555 aa, - strand): probable cyclic peptide transporter; abc transporter protein. predicted role: transport
RSp0639 (CAD17790.1; 537 aa, - strand): probable zn-dependent hydrolase protein
RSp0640 (CAD17791.1; 68 aa, - strand): probable decoration of polyketide or non ribosomal peptide protein. predicted role: biosynthetic, additional
RSp0641 (CAD17792.1; 6889 aa, + strand): probable non ribosomal peptide synthetase protein. predicted role: biosynthetic; domain order CAL_domain - ACP - PKS_KS(Hybrid-KS) - PKS_AT - PP-binding - Aminotran_3 - Condensation_Starter - AMP-binding - PCP - Condensation_LCL - AMP-binding - PCP - Condensation_LCL - AMP-binding - PCP - Condensation_LCL - AMP-binding - PCP
RSp0642 (CAD17793.1; 5953 aa, + strand): probable non ribosomal peptide synthetase protein. predicted role: biosynthetic; domain order Condensation_Dual - AMP-binding - PCP - Condensation_LCL - AMP-binding - PCP - Condensation_Dual - AMP-binding - PCP - Condensation_LCL - AMP-binding - PCP - Condensation_LCL - AMP-binding - PCP - Thioesterase - Thioesterase

Assembly line
Modules named Unk have no recorded position, so they may be out of order or listed twice.
Module Unk01 on RSp0641 (NRPS type1): adenylation selecting threonine [Sequence-based prediction; Structure-based inference]
Module Unk02 on RSp0641 (NRPS type1): adenylation selecting tyrosine [Sequence-based prediction; Structure-based inference]
Module Unk03 on RSp0641 (NRPS type1): adenylation selecting serine [Sequence-based prediction; Structure-based inference]
Module Unk04 on RSp0641 (NRPS type1): adenylation
Module Unk05 on RSp0642 (NRPS type1): adenylation selecting valine [Sequence-based prediction; Structure-based inference]
Module Unk06 on RSp0642 (NRPS type1): adenylation selecting serine [Sequence-based prediction; Structure-based inference]
Module Unk07 on RSp0642 (NRPS type1): adenylation
Module Unk08 on RSp0642 (NRPS type1): adenylation selecting glycine [Sequence-based prediction; Structure-based inference]
Module Unk09 on RSp0642 (NRPS type1): adenylation

References: PMID 26943626

See also: BGC0001363